(Gal)1 (Glc)1 (GlcNAc)1
KEGG glycan G07993

[Properties]
Mass: 545.5
Composition: (Gal)1 (Glc)1 (GlcNAc)1

[Cross-references]
CCSD
GlyTouCan: G07619BL
JCGGDB: JCGG-STR013636
